Organism: Homo sapiens
Source: CORUM
Cell line: epithelium
Purification: anti tag coimmunoprecipitation
Reference: PMID 16678097

Subunits (8):
- AMOT (angiomotin): Angiomotin
- AMOTL1 (angiomotin like 1): Angiomotin-like protein 1
- AMOTL2 (angiomotin like 2): Angiomotin-like protein 2
- ARHGAP17 (Rho GTPase activating protein 17): Rho GTPase-activating protein 17
- MPDZ (multiple PDZ domain crumbs cell polarity complex component): Multiple PDZ domain protein
- MPP7 (MAGUK p55 scaffold protein 7): MAGUK p55 subfamily member 7
- PALS1 (protein associated with LIN7 1, MAGUK p55 family member): Protein PALS1
- PATJ (PATJ crumbs cell polarity complex component): InaD-like protein

Complex: RICH1/AMOT polarity complex, Flag-Amot precipitated
The authors suggest that Amot is a component of at least two complexes, only one of which contains Rich1.
Functions: GTPase activator activity; cell-cell junction assembly; protein localization; axis specification; cell junction; positive regulation of GTPase activity; anisotropic cell growth
